Reaction: abieta-7,13-diene (MNXM1997) + H(+) (MNXM1) + O2 (MNXM735438) + NADPH (MNXM738702) = NADP(+) (MNXM5) + abieta-7,13-dien-18-ol (MNXM731892) + H2O (WATER)
Mass and charge balanced.
Compounds:
- abieta-7,13-diene (MNXM1997; chebi:30232), C20H32, charge 0, SMILES CC(C)C1=CC2=CC[C@H]3C(C)(C)CCC[C@]3(C)[C@H]2CC1
- H(+) (MNXM1; mnx:PROTON), H, charge 1, SMILES [H+]
- O2 (MNXM735438; chebi:15379), O2, charge 0, SMILES O=O
- NADPH (MNXM738702; chebi:57783), C21H26N7O17P3, charge -4, SMILES NC(=O)C1=CN([C@@H]2O[C@H](COP(=O)([O-])OP(=O)([O-])OC[C@H]3O[C@@H](N4C=NC5=C4N=CN=C5N)[C@H](OP(=O)([O-])[O-])[C@@H]3O)[C@@H](O)[C@H]2O)C=CC1
- NADP(+) (MNXM5; chebi:58349), C21H25N7O17P3, charge -3, SMILES NC(=O)C1=CC=C[N+]([C@@H]2O[C@H](COP(=O)([O-])OP(=O)([O-])OC[C@H]3O[C@@H](N4C=NC5=C4N=CN=C5N)[C@H](OP(=O)([O-])[O-])[C@@H]3O)[C@@H](O)[C@H]2O)=C1
- abieta-7,13-dien-18-ol (MNXM731892; chebi:29510), C20H32O, charge 0, SMILES CC(C)C1=CC2=CC[C@H]3[C@](C)(CO)CCC[C@]3(C)[C@H]2CC1
- H2O (WATER; mnx:WATER), H2O, charge 0, SMILES [H]O[H]

The same reaction in each source database:
- ModelSEED: NADPH + O2 + H+ + Abietadiene = H2O + NADP + Abietol

Names: Abietadiene,NADPH:oxygen oxidoreductase (18-hydroxylating)

Source identifiers: ModelSEED rxn39688
MetaNetX MNXR183146
